Reaction: 3-hydroxyanthranilate:oxygen oxidoreductase
KEGG reaction R02666

Equation:
3-Hydroxyanthranilate + Oxygen <=> 6-Imino-5-oxocyclohexa-1,3-dienecarboxylate + Hydrogen peroxide

Compounds:
Oxygen (C00007, O2)
Hydrogen peroxide (C00027, H2O2)
3-Hydroxyanthranilate (C00632, C7H7NO3)
6-Imino-5-oxocyclohexa-1,3-dienecarboxylate (C04584, C7H5NO3)

Substrate-product pairs:
3-Hydroxyanthranilate / 6-Imino-5-oxocyclohexa-1,3-dienecarboxylate (RC02320)
Oxygen / Hydrogen peroxide (RC02755)

Enzymes:
3-hydroxyanthranilate oxidase (EC 1.10.3.5)

Cross-references:
RHEA: 17248
